1-hydroxy-4-oxahomoadamantan-5-one (cpd24788) in ModelSEED biochemistry

formula C10H14O3, charge 0, mass 182.0; SMILES O=C1OC2CC3CC1CC(O)(C3)C2; InChIKey IYOCRSOAYQUGEF-UHFFFAOYSA-N

MetaCyc CPD-746

Formed in:
- NADH + O2 + H+ + 5-hydroxyadamantan-2-one => H2O + NAD + 1-hydroxy-4-oxahomoadamantan-5-one (rxn20721, EC 1.14.13.-)
- NADH + O2 + H+ + 4-oxahomoadamantan-5-one => H2O + NAD + 1-hydroxy-4-oxahomoadamantan-5-one (rxn20723, EC 1.14.-.-)
- O2 + FMNH2 + 5-hydroxyadamantan-2-one => H2O + FMN + 1-hydroxy-4-oxahomoadamantan-5-one (rxn44481)
- O2 + 2 H+ + 4-oxahomoadamantan-5-one + 2 Reduced-Putidaredoxins <=> H2O + 1-hydroxy-4-oxahomoadamantan-5-one + 2 Oxidized-Putidaredoxins (rxn45215)